# 3-Dimethylallyl-4-hydroxybenzaldehyde <=> 3-Dimethylallyl-4-hydroxybenzoate
KEGG reaction R06763

Equation:
3-Dimethylallyl-4-hydroxybenzaldehyde <=> 3-Dimethylallyl-4-hydroxybenzoate

Compounds:
* 3-Dimethylallyl-4-hydroxybenzoate (C12458, C12H14O3)
* 3-Dimethylallyl-4-hydroxybenzaldehyde (C12459, C12H14O2)

Substrate-product pairs:
* 3-Dimethylallyl-4-hydroxybenzoate / 3-Dimethylallyl-4-hydroxybenzaldehyde (RC00075)

Pathways:
* Novobiocin biosynthesis (map00401)
* Biosynthesis of secondary metabolites (map01110)

Comment:
* unclear reaction
